Doxorubicin Metabolism Pathway
Source: PathBank, through Pathway Commons. Organism: Homo sapiens.
Genes (17): ABCB1, ABCC1, ABCC2, ABCG2, AKR1A1, AKR1C3, CBR1, CBR3, NDUFS2, NDUFS3, NDUFS7, NOS3, NQO1, POR, RALBP1, SLC22A16, XDH
Small molecules (6): Doxorubicin-semiquinone; Doxorubicine hydroxyaglycone; Doxorubicinol; NAD(+); NADH; doxorubicin
The pairs below are inferred automatically from reactions and complexes. Any citations are for those, not for the pair itself.

Binary relations derived from the pathway's reactions:
NADH is consumed under control of NDUFS2, NDUFS3, NDUFS7, NOS3, NQO1, XDH.
doxorubicin is consumed under control of AKR1A1 [PMID 18276838, 18322072]; AKR1C3 [PMID 18635746, 20837989]; CBR1 [PMID 18635746, 18755171, 19204081, 24064738]; CBR3 [PMID 20007405]; NDUFS2, NDUFS3, NDUFS7, NOS3, NQO1, XDH; POR [PMID 15942634].
NADH is used to produce Doxorubicin-semiquinone, NAD(+).
Doxorubicin-semiquinone is used to produce doxorubicin.
doxorubicin is used to produce Doxorubicin-semiquinone, Doxorubicine hydroxyaglycone, Doxorubicinol, NAD(+).
Each of AKR1A1, AKR1C3, CBR1, CBR3 controls production of Doxorubicinol.
Each of NDUFS2, NDUFS3, NDUFS7, NOS3, NQO1, XDH controls production of Doxorubicin-semiquinone, NAD(+).
NADH reacts with doxorubicin.
Each of ABCB1, ABCC1, ABCC2, ABCG2, RALBP1, SLC22A16 controls transport of the chemical doxorubicin.